Organism: Homo sapiens

Regulation collected from pathway and interaction resources:
1. Binding partners, no direction known: ABL1 [DOMINO, SPIKE; PMID 17474147]; CRK [DOMINO, SPIKE; PMID 17474147]; FYN [DOMINO, SPIKE; PMID 17474147]; GRB2 [DOMINO, SPIKE; PMID 17474147]; NCK1 [DOMINO, SPIKE; PMID 17474147]; PIK3R1 [DOMINO, SPIKE; PMID 17474147]; PLCG1 [DOMINO, InnateDB, Lit-BM-17, SPIKE; PMID 17474147]; SRC [DOMINO, SPIKE; PMID 17474147]

Intercellular roles and location: intracellular, plasma membrane

Target: DUSP15
Identifier: Q9H1R2
Protein name: Dual specificity protein phosphatase 15